# M05B5.4, Protein M05B5.4 (Caenorhabditis elegans)

Lipid-related gene in the LIPID MAPS Proteome Database (LMP007921). Gene ID 172457. UniProt Q21515.

Synonyms: CELE_M05B5.4
GO function: O-acyltransferase activity (IEA)
GO process: lipid metabolic process (IEA)
Domains: Alpha/Beta hydrolase fold; Lecithin:cholesterol/phospholipid:diacylglycerol acyltransferase